UDP glucose:cytokinin glycosyltransferase (UGT73C1, UniProt Q9ZQ99)

Organism: Arabidopsis thaliana
EC: 2.4.1.215

Function:
UDP glucose:cytokinin glycosyltransferase is an enzyme in the cytosol that catalyzes a reaction in the cis-zeatin-O-Glucoside biosynthesis pathway whereby cis-zeatin is converted into cis-zeatin-O-glucoside. In Arabidopsis thaliana, UDP glucose:cytokinin glycosyltransferase is encoded by 3 differentially expressed genes (UGT73C1, UGT73C5, UGT85A1).

Reactions catalysed:
Cis-zeatin + Uridine diphosphate glucose => Cis-zeatin-O-glucoside + Uridine 5'-diphosphate + Hydrogen Ion